4-vinylpyridine
Homo sapiens, Comparative Toxicogenomics Database, MeSH C029351

Interactions in context:
- GSTA2 protein polymorphism results in decreased metabolism of 4-vinylpyridine (PMID 15128049)
- GSTP1 protein affects the metabolism of 4-vinylpyridine (PMID 15882759)
